HrcA regulon
Verminephrobacter eiseniae EF01-2, RegPrecise 3

Biological process: Heat shock response
Effector: Heat shock
Regulator family: HrcA
Regulator locus tag: Veis_1050
Regulog: HrcA - Comamonadaceae
Regulator type: Transcription factor
Regulation mode: repressor
Size: 3 genes in 2 operons
Method: comparative genomics reconstruction; positions are relative to the first gene's start codon

Regulated operons:
- rpoH. Site: TTGGCACTCGATCGCAGAGAGTGCTAA at -72 (score 6.6). Genes: rpoH (Veis_4476): Heat shock response RNA polymerase sigma factor RpoH (Sigma 32).
- groS-groL. Site: TTAGCACTCTCCGCTGGGGAGTGCTAA at -110 (score 6.8). Genes: groS (Veis_2566): Heat shock protein 60 family co-chaperone GroES; groL (Veis_2567): Heat shock protein 60 family chaperone GroEL.
